GABA-A receptor, alpha6-beta3-gamma2
Organism: Homo sapiens
Complex Portal accession: CPX-2164
Also called: GABA-A (a6-b3-g2) receptor; GABA-A receptor alpha6-beta3-gamma2; GABRA6-GABRB3-GABRG2 receptor; Gamma-aminobutyric acid (GABA-A) receptor
Assembly: Heteropentamer

Ligand-gated chloride channel which acts as the main driver of fast inhibitory neurotransmission in the nervous system. GABA (CHEBI:16865), the major inhibitory neurotransmitter in the vertebrate brain, mediates neuronal inhibition by binding to the GABA/benzodiazepine receptor and opening a chloride ion-selective pore. GABA-A receptor assemble in specific combinations of receptor subunits from a pool of nineteen in a cell-type specific manner, giving rise to receptors with distinct distributions and functions in both physiological and disease states. Their many allosteric sites, which bind compounds with anticonvulsant, anti-anxiety, analgesic, sedative and anaesthetic properties make GABA-A receptors attractive drug targets.The alpha6-beta3-gamma2 receptor is relatively diazepam-insensitive but able to bind imidazobenzodiazepines and flumazenil.

Properties: Most GABAA receptors contain one type of alpha and beta subunit, and a single gamma polypeptide in a ratio of 2:2:1; GABA-A receptor, alpha-6/beta-3/gamma-2 (a6b3g2) assembly is thought to contain 2 x a6, 2 x b3 and 1 x g2 subunits, arranged around a central chloride ion channel in a symmetrical fashion. Neurotransmitter binding site is typically at the extracellular interface between two neighboring subunits, where the principal face (+) is made up of three loops (A, B, and C), and the complementary face (-) of three beta-strands and one loop (D, E, F, or G). Binding sites for GABA and benzodiazepine are thought to be at the b3+/a6- and a6+/g2- at the principal and complementary interfaces, respectively. Receptor components comprise an extracellular domain (ECD) rich in beta-sheets, a transmembrane domain (TMD) consisting of four alpha helices, and two intracellular, unstructured loops; a short M1-2 and a longer M3-4 loop, connecting the alpha-helices. The ECDs harbor the sites for the natural agonist GABA and drugs, such as benzodiazepines, while the TMD hosts the binding site for allosteric modulators such as endogenous neurosteroids.

Gene Ontology: GABA-A receptor activity (GO:0004890); GABA-A receptor complex (GO:1902711); chloride channel activity (GO:0005254); benzodiazepine receptor activity (GO:0008503); gamma-aminobutyric acid signaling pathway (GO:0007214)

Components:
1. GABRG2 (Gamma-aminobutyric acid receptor subunit gamma-2, UniProt P18507), 1 copy
2. GABRB3 (Gamma-aminobutyric acid receptor subunit beta-3, UniProt P28472), 2 copies
3. GABRA6 (Gamma-aminobutyric acid receptor subunit alpha-6, UniProt Q16445), 2 copies

Ligands: Gamma-aminobutyric acid (CHEBI:16865); Benzodiazepines (CHEBI:22720)
Disease: Epilepsy, childhood absence 5 (ECA5) [MIM:612269]: A subtype of idiopathic generalized epilepsy characterized by an onset at age 6-7 years, frequent absence seizures (several per day) and bilateral, synchronous, symmetric 3-Hz spike waves on EEG. Tonic-clonic seizures often develop in adolescence. Absence seizures may either remit or persist into adulthood. Generalized epilepsy with febrile seizures plus 3 (GEFS+3) [MIM:607681]: A rare autosomal dominant, familial condition with incomplete penetrance and large intrafamilial variability. Patients display febrile seizures persisting sometimes beyond the age of 6 years and/or a variety of afebrile seizure types. This disease combines febrile seizures, generalized seizures often precipitated by fever at age 6 years or more, and partial seizures, with a variable degree of severity. Severe myoclonic epilepsy in infancy (SMEI) [MIM:607208]: A rare disorder characterized by generalized tonic, clonic, and tonic-clonic seizures that are initially induced by fever and begin during the first year of life. Later, patients also manifest other seizure types, including absence, myoclonic, and simple and complex partial seizures. Psychomotor development delay is observed around the second year of life. Some patients manifest a borderline disease phenotype and do not necessarily fulfill all diagnostic criteria for core SMEI. SMEI is considered to be the most severe phenotype within the spectrum of generalized epilepsies with febrile seizures-plus.; Childhood absence epilepsy (CAE) [MONDO:0010826]: a familial partial pediatric epilepsy syndrome usually occurring in children between the ages of 4 and 10 years. CAE is characterized by frequent (multiple per day) absence seizures associated with an increased rates of adverse behavioral, psychiatric, language, and cognitive comorbidities.; Generalized epilepsy with febrile seizures-plus (GEFS+) [MONDO:0018214]: a familial epilepsy syndrome in which family members display a seizure disorder from the GEFS+ spectrum which ranges from simple febrile seizures to the more severe phenotype of myoclonic-astatic epilepsy or Dravet syndrome.
Rhea reactions: RHEA:29823
ChEMBL targets: CHEMBL2095190
Evidence: biological system reconstruction evidence based on paralogy evidence used in manual assertion (ECO:0005546)
References: PMID 18790874, PMID 34417930